Regulated entity: B(0)AT3-Collectrin heteromeric amino acid transporter complex
Type: complex
Organism: Homo sapiens
Identifier: SIGNOR-C696
Members: SLC6A18, CLTRN

Curated causal relations that act on it:
- STX3 (Syntaxin-3) down-regulates the activity of B(0)AT3-Collectrin heteromeric amino acid transporter complex (complex) by binding.
  Evidence (PMID 26240152; Mus musculus): Utilizing monocarboxylate-B(0)AT1/3 fusion constructs, we discovered that collectrin is also necessary for B(0)AT1 and B(0)AT3 catalytic function. Syntaxin 1A and syntaxin 3 inhibit the membrane expression of B(0)AT1 by competing with collectrin for access.
- CLTRN (Collectrin) is a component of B(0)AT3-Collectrin heteromeric amino acid transporter complex (complex).
  Evidence (PMID 26240152; Mus musculus): The main apical membrane neutral amino acid transporters in mouse intestine and kidney, B0AT1 and B0AT3, require the ancillary protein collectrin or ACE2 for plasma membrane expression.
- SLC6A18 (Inactive sodium-dependent neutral amino acid transporter B(0)AT3) is a component of B(0)AT3-Collectrin heteromeric amino acid transporter complex (complex).
  Evidence (PMID 26240152; Mus musculus): The main apical membrane neutral amino acid transporters in mouse intestine and kidney, B0AT1 and B0AT3, require the ancillary protein collectrin or ACE2 for plasma membrane expression. Utilizing monocarboxylate-B(0)AT1/3 fusion constructs, we discovered that collectrin is also necessary for B(0)AT1 and B(0)AT3 catalytic function.